# Ribosomal protein
Organism: Homo sapiens
Source: UniProt keyword, keyword

Members (180):
- AURKAIP1, CHCHD1, DAP3, FAU, GADD45GIP1, MRPL1, MRPL10, MRPL11, MRPL12, MRPL13, MRPL14, MRPL15, MRPL16, MRPL17, MRPL18, MRPL19, MRPL2, MRPL20, MRPL21, MRPL22, MRPL23, MRPL24, MRPL27, MRPL28, MRPL3, MRPL30, MRPL32, MRPL33, MRPL34, MRPL35, MRPL36, MRPL37, MRPL38, MRPL39, MRPL4, MRPL40, MRPL41, MRPL42, MRPL43, MRPL44, MRPL45, MRPL46, MRPL47, MRPL48, MRPL49, MRPL50, MRPL51, MRPL52, MRPL53, MRPL54
- MRPL55, MRPL57, MRPL58, MRPL9, MRPS10, MRPS11, MRPS12, MRPS14, MRPS15, MRPS16, MRPS17, MRPS18A, MRPS18B, MRPS18C, MRPS2, MRPS21, MRPS22, MRPS23, MRPS24, MRPS25, MRPS26, MRPS27, MRPS28, MRPS30, MRPS31, MRPS33, MRPS34, MRPS35, MRPS5, MRPS6, MRPS7, MRPS9, PTCD3, RACK1, RPL10, RPL10A, RPL10L, RPL11, RPL12, RPL13, RPL13A, RPL13AP3, RPL14, RPL15, RPL17, RPL18, RPL18A, RPL19, RPL21, RPL22
- RPL22L1, RPL23, RPL23A, RPL24, RPL26, RPL26L1, RPL27, RPL27A, RPL28, RPL29, RPL3, RPL30, RPL31, RPL32, RPL34, RPL35, RPL35A, RPL36, RPL36A, RPL36AL, RPL37, RPL37A, RPL37AP8, RPL38, RPL39, RPL39L, RPL39P5, RPL3L, RPL4, RPL41, RPL5, RPL6, RPL7, RPL7A, RPL7L1, RPL8, RPL9P8, RPLP0, RPLP0P6, RPLP1, RPLP2, RPS10, RPS10P5, RPS11, RPS12, RPS13, RPS14, RPS15, RPS15A, RPS16
- RPS17, RPS18, RPS19, RPS2, RPS20, RPS21, RPS23, RPS24, RPS25, RPS26, RPS26P11, RPS27, RPS27A, RPS27L, RPS28, RPS29, RPS3, RPS3A, RPS4X, RPS4Y1, RPS4Y2, RPS5, RPS6, RPS6KL1, RPS7, RPS8, RPS9, RPSA, RPSA2, UBA52